S-adenosyl-L-methionine biosynthesis in Pseudomonas paraeruginosa (strain DSM 24068 / PA7) (Pseudomonas aeruginosa (strain PA7))

Class: Amino-acid biosynthesis

Sub-pathway: S-adenosyl-L-methionine from L-methionine
Step 1 of 1: S-adenosylmethionine synthase, gene metK (PSPA7_0649), UniProt A6UZ09, EC 2.5.1.6
  L-methionine + ATP + H2O = S-adenosyl-L-methionine + phosphate + diphosphate [RHEA:21080]
  Cofactors: Mg(2+), K(+)
  Location: Cytoplasm
  Function: Catalyzes the formation of S-adenosylmethionine (AdoMet) from methionine and ATP. The overall synthetic reaction is composed of two sequential steps, AdoMet formation and the subsequent tripolyphosphate hydrolysis which occurs prior to release of AdoMet from the enzyme.
  Evidence for the pathway: by sequence model
